RARRES2
Organism: Homo sapiens
Identifier: Q99969
Protein name: Retinoic acid receptor responder protein 2

Regulation collected from pathway and interaction resources:
PPARG (Peroxisome proliferator-activated receptor gamma) induces transcription of RARRES2 [ExTRI, GEREDB, NTNU.Curated; PMID 19929432, 21572083]
AR (Androgen receptor) regulates transcription of RARRES2 [HTRIdb; PMID 20610535]
NR1D1 (Nuclear receptor subfamily 1 group D member 1) represses transcription of RARRES2 [ExTRI, NTNU.Curated; PMID 21408158]
NR1H4 (Bile acid receptor) induces transcription of RARRES2 [ExTRI, NTNU.Curated; PMID 23507574]
NR2E3 (Photoreceptor-specific nuclear receptor) induces transcription of RARRES2 [ExTRI, NTNU.Curated; PMID 21408158]

Intercellular roles and location: extracellular, intracellular, ligand, secreted